Reaction: NADH + H+ + 4-Methyl-2-oxopentanoate <-> NAD+ + 2-Hydroxyisocaproate (SABIO-RK)

Enterococcus faecalis: Acting on the CH-OH group of donors (EC 1.1). Source: Two forms of NAD-dependent D-mandelate dehydrogenase in Enterococcus faecalis IAM 10071 (PMID 11823242).
  - NADH + 4-Methyl-2-oxopentanoate + H+ => NAD+ + 2-Hydroxyisocaproate; pH 7.5, 30 °C; Km(4-Methyl-2-oxopentanoate) 0.0006 M, Vmax 0.02167 katal g^-1, Vmax/Km(4-Methyl-2-oxopentanoate) 35 katal M^-1 g^-1, concentration(NADH) 0.0001 M
  - NADH + 4-Methyl-2-oxopentanoate + H+ => NAD+ + 2-Hydroxyisocaproate; pH 7.5, 30 °C; Vmax 0.007167 katal g^-1, Vmax/Km(4-Methyl-2-oxopentanoate) 65 katal M^-1 g^-1, Km(4-Methyl-2-oxopentanoate) 0.00011 M, concentration(NADH) 0.0001 M
Enterococcus faecalis: (R)-2-hydroxyacid dehydrogenase (EC 1.1.1.272). Source: A new family of D-2-hydroxyacid dehydrogenases that comprises D-mandelate dehydrogenases and 2-ketopantoate reductases (PMID 18391442).
  - 4-Methyl-2-oxopentanoate + NADH + H+ => 2-Hydroxyisocaproate + NAD+; rate law Michaelis-Menten; recombinant; pH 7.5, 30 °C; Vmax 0.01083 mol s^-1 g^-1, Km(4-Methyl-2-oxopentanoate) 0.00013 M, Vmax/Km(4-Methyl-2-oxopentanoate) 83.33 katal M^-1 g^-1
Geobacillus stearothermophilus: L-lactate dehydrogenase (EC 1.1.1.27).
  - 4-Methyl-2-oxopentanoate + NADH + H+ => NAD+ + 2-Hydroxyisocaproate; rate law Substrate inhibition; recombinant; pH 6, 25 °C; kcat/Km(4-Methyl-2-oxopentanoate) 50 M^-1 s^-1, kcat 0.33 s^-1, concentration(Fructose 1,6-bisphosphate) 0.005 M, concentration(NADH) 0.0002 M, Km(4-Methyl-2-oxopentanoate) 0.0066 M, concentration(4-Methyl-2-oxopentanoate) 1e-06 to 0.01 M
Lactobacillus confusus: With NAD(+) or NADP(+) as acceptor (EC 1.1.1), P14295. Source: Modified substrate specificity of L-hydroxyisocaproate dehydrogenase derived from structure-based protein engineering (PMID 9153075).
  - H+ + NADH + 4-Methyl-2-oxopentanoate => 2-Hydroxyisocaproate + NAD+; rate law Michaelis-Menten; pH 7, 30 °C; concentration(4-Methyl-2-oxopentanoate) 2e-06 to 0.02 M, kcat 2400 s^-1, kcat/Km(4-Methyl-2-oxopentanoate) 3.58e+07 M^-1 s^-1, concentration(NADH) 0.00024 M
  - NADH + H+ + 4-Methyl-2-oxopentanoate => NAD+ + 2-Hydroxyisocaproate
  - 4-Methyl-2-oxopentanoate + H+ + NADH => 2-Hydroxyisocaproate + NAD+
  - NADH + 4-Methyl-2-oxopentanoate + H+ => NAD+ + 2-Hydroxyisocaproate
  - NADH + H+ + 4-Methyl-2-oxopentanoate => 2-Hydroxyisocaproate + NAD+
  - H+ + 4-Methyl-2-oxopentanoate + NADH => NAD+ + 2-Hydroxyisocaproate
  - H+ + 4-Methyl-2-oxopentanoate + NADH => 2-Hydroxyisocaproate + NAD+
  - H+ + NADH + 4-Methyl-2-oxopentanoate => 2-Hydroxyisocaproate + NAD+
Lactobacillus delbrueckii subsp. bulgaricus: With NAD(+) or NADP(+) as acceptor (EC 1.1.1), hdhA (Q48534). Source: NAD(+)-dependent D-2-hydroxyisocaproate dehydrogenase of Lactobacillus delbrueckii subsp. bulgaricus. Gene cloning and enzyme characterization (PMID 7925358).
  - 4-Methyl-2-oxopentanoate + H+ + NADH => 2-Hydroxyisocaproate + NAD+; recombinant; pH 7.5, 25 °C; concentration(4-Methyl-2-oxopentanoate) 0 to 0.0001 M, Km(4-Methyl-2-oxopentanoate) 2.2e-05 M, kcat/Km(4-Methyl-2-oxopentanoate) 9.1e+05 M^-1 s^-1, concentration(NADH) 0.0002 M, kcat 20 s^-1
Lactobacillus pentosus: D-lactate dehydrogenase (EC 1.1.1.28), P26298. Source: D-lactate dehydrogenase is a member of the D-isomer-specific 2-hydroxyacid dehydrogenase family. Cloning, sequencing, and expression in Escherichia coli of the D-lactate dehydrogenase gene of Lactobacillus plantarum (PMID 1840590).
  - NADH + H+ + 4-Methyl-2-oxopentanoate => NAD+ + 2-Hydroxyisocaproate; recombinant; pH 7, 30 °C; Km(4-Methyl-2-oxopentanoate) 0.071 M, Vmax 2.048e-05 mol s^-1 g^-1, concentration(NADH) 0.00012 M
Trypanosoma cruzi: malate dehydrogenase (EC 1.1.1.37).
  - NADH + H+ + 4-Methyl-2-oxopentanoate => 2-Hydroxyisocaproate + NAD+; rate law Michaelis-Menten; pH 7.5, 37 °C; Vmax 0.0035 ± 0.0002333 mol s^-1 g^-1, Km(4-Methyl-2-oxopentanoate) 0.00088 ± 0.000127 M, concentration(NADH) 0.000125 M